Ortholog: dynein regulatory complex subunit 8
KEGG ortholog K25452
Symbol: EFCAB2, DRC8

[Functional classification]
  KEGG Orthology (KO) > Brite Hierarchies > Protein families: signaling and cellular processes > Cilium and associated proteins
  Cilium and associated proteins > Motile cilia and associated proteins > Nexin-dynein regulatory complex

[Genes in model organisms]
  Homo sapiens (human): DRC8
  Mus musculus (house mouse): Drc8
  Drosophila melanogaster (fruit fly): CG11041
  Rattus norvegicus (rat): Drc8
  Danio rerio (zebrafish): drc8

[References]
  Bower R et al. The N-DRC forms a conserved biochemical complex that maintains outer doublet alignment and limits microtubule sliding in motile axonemes. Mol Biol Cell 24:1134-52 (2013) doi:10.1091/mbc.E12-11-0801
